Siroheme synthase (cysG, PA2611); also called Uroporphyrinogen-III C-methyltransferase, Urogen III methylase, SUMT, Uroporphyrinogen III methylase, UROM, Precorrin-2 dehydrogenase, Sirohydrochlorin ferrochelatase

Organism: Pseudomonas aeruginosa PAO1
General function: Involved in methyltransferase activity
Specific function: Multifunctional enzyme that catalyzes the SAM-dependent methylation of uroporphyrinogen III at position C-2 and C-7 to form precorrin-2 and then position C-12 or C-18 to form trimethylpyrrocorphin 2. It also catalyzes the conversion of precorrin-2 into siroheme. This reaction consists of the NAD- dependent oxidation of precorrin-2 into sirohydrochlorin and its subsequent ferrochelation into siroheme

Reactions:
Precorrin-1 + S-adenosyl-L-methionine => Precorrin-2 + S-Adenosylhomocysteine

Metabolites:
Fe2+; Hydrogen ion; Iron; NAD; NADH; Precorrin 2; Precorrin-1; S-Adenosylhomocysteine; S-Adenosylmethionine; Siroheme; Sirohydrochlorin; Uroporphyrin III; Uroporphyrinogen III

Gene Ontology:
Function: binding; catalytic activity; methyltransferase activity; transferase activity; transferase activity, transferring one-carbon groups
Process: metabolic process; nitrogen compound metabolic process; oxidation reduction; porphyrin biosynthetic process; porphyrin metabolic process; tetrapyrrole metabolic process